Transport, Inner Membrane in Escherichia coli NA114 (part 1 of 3)
Subsystem of iECNA114_1301, a genome-scale metabolic model of Escherichia coli NA114. It holds 341 reactions and 236 genes.
The model file names no subsystems; reactions are grouped by the subsystem or pathway that their identifiers have in BiGG, VMH, KEGG or MetaCyc, so a group may be only a fragment of its pathway.

reaction | equation | compartment | EC | gene rule | PMID
2-Acyl-sn-glycero-3-phosphatidate (n-C12:0) transporter via facilitated diffusion (periplasm) | 2-dodecanoyl-sn-glycerol 3-phosphate [periplasm] -> 2-dodecanoyl-sn-glycerol 3-phosphate [cytosol] | several | - | ECNA114_2895 | -
2-Acyl-sn-glycero-3-phosphatidate (n-C14:0) transporter via facilitated diffusion (periplasm) | 2-tetradecanoyl-sn-glycerol 3-phosphate [periplasm] -> 2-tetradecanoyl-sn-glycerol 3-phosphate [cytosol] | several | - | ECNA114_2895 | -
2-Acyl-sn-glycero-3-phosphatidate (n-C14:1) transporter via facilitated diffusion (periplasm) | 2-tetradec-7-enoyl-sn-glycerol 3-phosphate [periplasm] -> 2-tetradec-7-enoyl-sn-glycerol 3-phosphate [cytosol] | several | - | ECNA114_2895 | -
1,2 diacylglycerol transport via flipping (periplasm to cytoplasm, n-C12:0) | 1,2-Diacyl-sn-glycerol (didodecanoyl, n-C12:0) [periplasm] -> 1,2-Diacyl-sn-glycerol (didodecanoyl, n-C12:0) [cytosol] | several | - | - | -
1,2 diacylglycerol transport via flipping (periplasm to cytoplasm, n-C14:0) | 1,2-Diacyl-sn-glycerol (ditetradecanoyl, n-C14:0) [periplasm] -> 1,2-Diacyl-sn-glycerol (ditetradecanoyl, n-C14:0) [cytosol] | several | - | - | -
1,2 diacylglycerol transport via flipping (periplasm to cytoplasm, n-C14:1) | 1,2-Diacyl-sn-glycerol (ditetradec-7-enoyl, n-C14:1) [periplasm] -> 1,2-Diacyl-sn-glycerol (ditetradec-7-enoyl, n-C14:1) [cytosol] | several | - | - | -
1,2 diacylglycerol transport via flipping (periplasm to cytoplasm, n-C16:0) | 1,2-Diacyl-sn-glycerol (dihexadecanoyl, n-C16:0) [periplasm] -> 1,2-Diacyl-sn-glycerol (dihexadecanoyl, n-C16:0) [cytosol] | several | - | - | -
2-Acyl-sn-glycero-3-phosphatidate (n-C16:0) transporter via facilitated diffusion (periplasm) | 2-hexadecanoyl-sn-glycerol 3-phosphate [periplasm] -> 2-hexadecanoyl-sn-glycerol 3-phosphate [cytosol] | several | - | ECNA114_2895 | -
1,2 diacylglycerol transport via flipping (periplasm to cytoplasm, n-C16:1) | 1,2-Diacyl-sn-glycerol (dihexadec-9-enoyl, n-C16:1) [periplasm] -> 1,2-Diacyl-sn-glycerol (dihexadec-9-enoyl, n-C16:1) [cytosol] | several | - | - | -
1,2 diacylglycerol transport via flipping (periplasm to cytoplasm, n-C18:0) | 1,2-Diacyl-sn-glycerol (dioctadecanoyl, n-C18:0) [periplasm] -> 1,2-Diacyl-sn-glycerol (dioctadecanoyl, n-C18:0) [cytosol] | several | - | - | -
1,2 diacylglycerol transport via flipping (periplasm to cytoplasm, n-C18:1) | 1,2-Diacyl-sn-glycerol (dioctadec-11-enoyl, n-C18:1) [periplasm] -> 1,2-Diacyl-sn-glycerol (dioctadec-11-enoyl, n-C18:1) [cytosol] | several | - | - | -
2-Acyl-sn-glycero-3-phosphatidate (n-C16:1) transporter via facilitated diffusion (periplasm) | 2-hexadec-9-enoyl-sn-glycerol 3-phosphate [periplasm] -> 2-hexadec-9-enoyl-sn-glycerol 3-phosphate [cytosol] | several | - | ECNA114_2895 | -
(R)-Propane-1,2-diol facilitated transport (periplasm) | (R)-Propane-1,2-diol [periplasm] <-> (R)-Propane-1,2-diol [cytosol] | several | - | - | -
(S)-Propane-1,2-diol facilitated transport (periplasm) | (S)-Propane-1,2-diol [periplasm] <-> (S)-Propane-1,2-diol [cytosol] | several | - | - | -
1,4-alpha-D-glucan transport via ABC system (periplasm) | 1,4-alpha-D-glucan [periplasm] + ATP [cytosol] + H2O [cytosol] -> 1,4-alpha-D-glucan [cytosol] + ADP [cytosol] + H+ [cytosol] + Phosphate [cytosol] | several | - | malE [ECNA114_4191] and malF [ECNA114_4190] and malG [ECNA114_4189] and malK [ECNA114_4192] | -
2-Acyl-sn-glycero-3-phosphatidate (n-C18:0) transporter via facilitated diffusion (periplasm) | 2-octadecanoyl-sn-glycerol 3-phosphate [periplasm] -> 2-octadecanoyl-sn-glycerol 3-phosphate [cytosol] | several | - | ECNA114_2895 | -
2-Acyl-sn-glycero-3-phosphatidate (n-C18:1) transporter via facilitated diffusion (periplasm) | 2-octadec-11-enoyl-sn-glycerol 3-phosphate [periplasm] -> 2-octadec-11-enoyl-sn-glycerol 3-phosphate [cytosol] | several | - | ECNA114_2895 | -
2-Acyl-sn-glycero-3-phosphoethanolamine (n-C12:0) transporter via facilitated diffusion (periplasm) | 2-Acyl-sn-glycero-3-phosphoethanolamine (n-C12:0) [periplasm] -> 2-Acyl-sn-glycero-3-phosphoethanolamine (n-C12:0) [cytosol] | several | - | ECNA114_2895 | -
2,3-diaminopropionate transport in via proton symport | 2,3-diaminopropionate [periplasm] + H+ [periplasm] -> 2,3-diaminopropionate [cytosol] + H+ [cytosol] | several | - | - | -
2-Acyl-sn-glycero-3-phosphoethanolamine (n-C14:0) transporter via facilitated diffusion (periplasm) | 2-Acyl-sn-glycero-3-phosphoethanolamine (n-C14:0) [periplasm] -> 2-Acyl-sn-glycero-3-phosphoethanolamine (n-C14:0) [cytosol] | several | - | ECNA114_2895 | -
2-Acyl-sn-glycero-3-phosphoethanolamine (n-C14:1) transporter via facilitated diffusion (periplasm) | 2-Acyl-sn-glycero-3-phosphoethanolamine (n-C14:1) [periplasm] -> 2-Acyl-sn-glycero-3-phosphoethanolamine (n-C14:1) [cytosol] | several | - | ECNA114_2895 | -
2-Acyl-sn-glycero-3-phosphoethanolamine (n-C16:0) transporter via facilitated diffusion (periplasm) | 2-Acyl-sn-glycero-3-phosphoethanolamine (n-C16:0) [periplasm] -> 2-Acyl-sn-glycero-3-phosphoethanolamine (n-C16:0) [cytosol] | several | - | ECNA114_2895 | -
2-Acyl-sn-glycero-3-phosphoethanolamine (n-C16:1) transporter via facilitated diffusion (periplasm) | 2-Acyl-sn-glycero-3-phosphoethanolamine (n-C16:1) [periplasm] -> 2-Acyl-sn-glycero-3-phosphoethanolamine (n-C16:1) [cytosol] | several | - | ECNA114_2895 | -
2-Acyl-sn-glycero-3-phosphoethanolamine (n-C18:0) transporter via facilitated diffusion (periplasm) | 2-Acyl-sn-glycero-3-phosphoethanolamine (n-C18:0) [periplasm] -> 2-Acyl-sn-glycero-3-phosphoethanolamine (n-C18:0) [cytosol] | several | - | ECNA114_2895 | -
2-Acyl-sn-glycero-3-phosphoethanolamine (n-C18:1) transporter via facilitated diffusion (periplasm) | 2-Acyl-sn-glycero-3-phosphoethanolamine (n-C18:1) [periplasm] -> 2-Acyl-sn-glycero-3-phosphoethanolamine (n-C18:1) [cytosol] | several | - | ECNA114_2895 | -
3-hydroxypropionate transport via proton symport (periplasm) | 3-Hydroxypropanoate [cytosol] + H+ [cytosol] -> 3-Hydroxypropanoate [periplasm] + H+ [periplasm] | several | - | - | -
2-Acyl-sn-glycero-3-phosphoglycerol (n-C12:0) transporter via facilitated diffusion (periplasm) | 2-Acyl-sn-glycero-3-phosphoglycerol (n-C12:0) [periplasm] -> 2-Acyl-sn-glycero-3-phosphoglycerol (n-C12:0) [cytosol] | several | - | ECNA114_2895 | -
2-Acyl-sn-glycero-3-phosphoglycerol (n-C14:0) transporter via facilitated diffusion (periplasm) | 2-Acyl-sn-glycero-3-phosphoglycerol (n-C14:0) [periplasm] -> 2-Acyl-sn-glycero-3-phosphoglycerol (n-C14:0) [cytosol] | several | - | ECNA114_2895 | -
2-Acyl-sn-glycero-3-phosphoglycerol (n-C14:1) transporter via facilitated diffusion (periplasm) | 2-Acyl-sn-glycero-3-phosphoglycerol (n-C14:1) [periplasm] -> 2-Acyl-sn-glycero-3-phosphoglycerol (n-C14:1) [cytosol] | several | - | ECNA114_2895 | -
2-Acyl-sn-glycero-3-phosphoglycerol (n-C16:0) transporter via facilitated diffusion (periplasm) | 2-Acyl-sn-glycero-3-phosphoglycerol (n-C16:0) [periplasm] -> 2-Acyl-sn-glycero-3-phosphoglycerol (n-C16:0) [cytosol] | several | - | ECNA114_2895 | -
Acetoacetate transport via proton symport  (periplasm) | Acetoacetate [periplasm] + H+ [periplasm] <-> Acetoacetate [cytosol] + H+ [cytosol] | several | - | atoE [ECNA114_2316] | -
2-Acyl-sn-glycero-3-phosphoglycerol (n-C16:1) transporter via facilitated diffusion (periplasm) | 2-Acyl-sn-glycero-3-phosphoglycerol (n-C16:1) [periplasm] -> 2-Acyl-sn-glycero-3-phosphoglycerol (n-C16:1) [cytosol] | several | - | ECNA114_2895 | -
Acetaldehyde reversible transport (periplasm) | Acetaldehyde [periplasm] <-> Acetaldehyde [cytosol] | several | - | none (spontaneous) | -
2-Acyl-sn-glycero-3-phosphoglycerol (n-C18:0) transporter via facilitated diffusion (periplasm) | 2-Acyl-sn-glycero-3-phosphoglycerol (n-C18:0) [periplasm] -> 2-Acyl-sn-glycero-3-phosphoglycerol (n-C18:0) [cytosol] | several | - | ECNA114_2895 | -
2-Acyl-sn-glycero-3-phosphoglycerol (n-C18:1) transporter via facilitated diffusion (periplasm) | 2-Acyl-sn-glycero-3-phosphoglycerol (n-C18:1) [periplasm] -> 2-Acyl-sn-glycero-3-phosphoglycerol (n-C18:1) [cytosol] | several | - | ECNA114_2895 | -
N-Acetyl-D-glucosamine transport via PEP:Pyr PTS  (periplasm) | N-Acetyl-D-glucosamine [periplasm] + Phosphoenolpyruvate [cytosol] -> N-Acetyl-D-glucosamine 6-phosphate [cytosol] + Pyruvate [cytosol] | several | - | (crr [ECNA114_2494] and ECNA114_1158 and ptsH [ECNA114_2492] and ptsI [ECNA114_2493]) or (nagE [ECNA114_0609] and ptsH [ECNA114_2492] and ptsI [ECNA114_2493]) | -
Pyruvate reversible transport via proton symport (periplasm) | H+ [periplasm] + Pyruvate [periplasm] <-> H+ [cytosol] + Pyruvate [cytosol] | several | - | - | -
5-Methylthio-D-ribose transport via proton symport (periplasm) | 5-Methylthio-D-ribose [cytosol] + H+ [cytosol] -> 5-Methylthio-D-ribose [periplasm] + H+ [periplasm] | several | - | - | -
N-acetyl-D-mannosamine transport via PTS  (periplasm) | N-Acetyl-D-mannosamine [periplasm] + Phosphoenolpyruvate [cytosol] -> N-Acetyl-D-mannosamine 6-phosphate [cytosol] + Pyruvate [cytosol] | several | - | ECNA114_1862 and ECNA114_1863 and ECNA114_1864 and ptsH [ECNA114_2492] and ptsI [ECNA114_2493] | -
N-acetylmuramate transport via PEP:Pyr PTS (periplasm) | N-Acetylmuramate [periplasm] + Phosphoenolpyruvate [cytosol] -> N-acetylmuramate 6-phosphate [cytosol] + Pyruvate [cytosol] | several | - | crr [ECNA114_2494] and ECNA114_2504 and ptsH [ECNA114_2492] and ptsI [ECNA114_2493] | -
Adenosylcobalamin transport via ABC system (periplasm) | Adenosylcobalamin [periplasm] + ATP [cytosol] + H2O [cytosol] -> Adenosylcobalamin [cytosol] + ADP [cytosol] + H+ [cytosol] + Phosphate [cytosol] | several | - | btuC [ECNA114_1759] and btuD [ECNA114_1757] and yadT [ECNA114_0149] | -
N-acetylneuraminate proton symport (periplasm) | N-Acetylneuraminate [periplasm] + H+ [periplasm] -> N-Acetylneuraminate [cytosol] + H+ [cytosol] | several | - | nanT [ECNA114_3297] | -
O-Acetyl-L-serine export via facilitated transport | O-Acetyl-L-serine [cytosol] -> O-Acetyl-L-serine [periplasm] | several | - | yfiK [ECNA114_2651] or ECNA114_1616 | -
Acetate reversible transport via proton symport (periplasm) | Acetate [periplasm] + H+ [periplasm] <-> Acetate [cytosol] + H+ [cytosol] | several | - | - | -
Na+/Acetate symport (periplasm) | Acetate [periplasm] + Sodium [periplasm] -> Acetate [cytosol] + Sodium [cytosol] | several | - | actP [ECNA114_4243] | -
Adenine transport via proton symport (reversible) (periplasm) | Adenine [periplasm] + H+ [periplasm] <-> Adenine [cytosol] + H+ [cytosol] | several | - | yicE [ECNA114_3798] or ECNA114_3818 | -
2-oxoglutarate reversible transport via symport (periplasm) | 2-Oxoglutarate [periplasm] + H+ [periplasm] <-> 2-Oxoglutarate [cytosol] + H+ [cytosol] | several | - | kgtP [ECNA114_2660] | -
D-alanyl-D-alanine (DalaDala) transport via ABC system (periplasm) | D-Alanyl-D-alanine [periplasm] + ATP [cytosol] + H2O [cytosol] -> ADP [cytosol] + D-Alanyl-D-alanine [cytosol] + H+ [cytosol] + Phosphate [cytosol] | several | - | dppA [ECNA114_3695] and dppB [ECNA114_3694] and dppC [ECNA114_3693] and dppD [ECNA114_3692] and dppE [ECNA114_3691] | -
Adenosine transport in via proton symport (periplasm) | Adenosine [periplasm] + H+ [periplasm] -> Adenosine [cytosol] + H+ [cytosol] | several | - | nupG [ECNA114_3016] or nupC [ECNA114_2474] | -
Adenosine transport in via proton symport (periplasm) | Adenosine [periplasm] + H+ [periplasm] <-> Adenosine [cytosol] + H+ [cytosol] | several | - | xapB [ECNA114_2482] | -
L-alanine transport via ABC system (periplasm) | L-Alanine [periplasm] + ATP [cytosol] + H2O [cytosol] -> ADP [cytosol] + L-Alanine [cytosol] + H+ [cytosol] + Phosphate [cytosol] | several | - | livF [ECNA114_3560] and livG [ECNA114_3561] and livH [ECNA114_3563] and livJ [ECNA114_3569] and livM [ECNA114_3562] | -
L-alanine transport in via proton symport (periplasm) | L-Alanine [periplasm] + H+ [periplasm] <-> L-Alanine [cytosol] + H+ [cytosol] | several | - | - | -
L-alanine transport in via proton symport (periplasm) | L-Alanine [periplasm] + H+ [periplasm] -> L-Alanine [cytosol] + H+ [cytosol] | several | - | cycA [ECNA114_4431] | -
L-alanine transport in via sodium symport (periplasm) | L-Alanine [periplasm] + Sodium [periplasm] -> L-Alanine [cytosol] + Sodium [cytosol] | several | - | yaaJ [ECNA114_4651] | -
Allantoin transport in via proton symport (periplasm) | Allantoin [periplasm] + H+ [periplasm] <-> Allantoin [cytosol] + H+ [cytosol] | several | - | ybbW [ECNA114_0488] | -
Aerobactin transport via ABC system (periplasm) | Aerobactin [periplasm] + ATP [cytosol] + H2O [cytosol] -> ADP [cytosol] + Aerobactin [cytosol] + H+ [cytosol] + Phosphate [cytosol] | several | - | fhuB [ECNA114_0144] and ECNA114_0142 and fhuD [ECNA114_0143] | -
D-allose transport via ABC system (periplasm) | D-Allose [periplasm] + ATP [cytosol] + H2O [cytosol] -> ADP [cytosol] + D-Allose [cytosol] + H+ [cytosol] + Phosphate [cytosol] | several | - | alsA [ECNA114_4270] and yjcX [ECNA114_4271] and yjcV [ECNA114_4269] | -
Arbutin transport via PEP:Pyr PTS (periplasm) | Arbutin [periplasm] + Phosphoenolpyruvate [cytosol] -> Arbutin 6-phosphate [cytosol] + Pyruvate [cytosol] | several | - | bglF [ECNA114_3871] and ptsH [ECNA114_2492] and ptsI [ECNA114_2493] | -
L-asparate transport via proton symport (3 H) (periplasm) | L-Aspartate [periplasm] + 3 H+ [periplasm] -> L-Aspartate [cytosol] + 3 H+ [cytosol] | several | - | dcuA [ECNA114_4356] or dcuB [ECNA114_4304] | -
L-aspartate transport in via proton symport (periplasm) | L-Aspartate [periplasm] + H+ [periplasm] <-> L-Aspartate [cytosol] + H+ [cytosol] | several | - | - | -
L-ascorbate transport via PEP:Pyr PTS (periplasm) | L-Ascorbate [periplasm] + Phosphoenolpyruvate [cytosol] -> L-ascorbate-6-phosphate [cytosol] + Pyruvate [cytosol] | several | - | ptsH [ECNA114_2492] and ptsI [ECNA114_2493] and sgaA [ECNA114_4411] and sgaB [ECNA114_4410] and ulaA1 [ECNA114_4409] | -
L-asparagine transport via ABC system (periplasm) | L-Asparagine [periplasm] + ATP [cytosol] + H2O [cytosol] -> ADP [cytosol] + L-Asparagine [cytosol] + H+ [cytosol] + Phosphate [cytosol] | several | - | - | -
L-asparagine reversible transport via proton symport (periplasm) | L-Asparagine [periplasm] + H+ [periplasm] <-> L-Asparagine [cytosol] + H+ [cytosol] | several | - | ansP [ECNA114_1589] | -
L-aspartate transport in via proton symport (periplasm) | L-Aspartate [periplasm] + H+ [periplasm] -> L-Aspartate [cytosol] + H+ [cytosol] | several | - | gltP [ECNA114_4253] | -
L-aspartate transport via ABC system (periplasm) | L-Aspartate [periplasm] + ATP [cytosol] + H2O [cytosol] -> ADP [cytosol] + L-Aspartate [cytosol] + H+ [cytosol] + Phosphate [cytosol] | several | 3.6.3.21 | ybeJ [ECNA114_0594] and gltJ [ECNA114_0593] and gltK [ECNA114_0592] and gltL [ECNA114_0591] | -
Aspartate transport via proton symport (2 H) (periplasm) | L-Aspartate [periplasm] + 2 H+ [periplasm] -> L-Aspartate [cytosol] + 2 H+ [cytosol] | several | - | dctA [ECNA114_3676] | -
CO2 transporter via diffusion (periplasm) | CO2 [periplasm] <-> CO2 [cytosol] | several | - | none (spontaneous) | -
L-Cysteinylglycine (Cys-Gly) transport via ABC system (periplasm) | ATP [cytosol] + Cys Gly [periplasm] + H2O [cytosol] -> ADP [cytosol] + Cys Gly [cytosol] + H+ [cytosol] + Phosphate [cytosol] | several | - | dppA [ECNA114_3695] and dppB [ECNA114_3694] and dppC [ECNA114_3693] and dppD [ECNA114_3692] and dppE [ECNA114_3691] | -
Coprogen transport via ABC system (periplasm) | ATP [cytosol] + Coprogen [periplasm] + H2O [cytosol] -> ADP [cytosol] + Coprogen [cytosol] + H+ [cytosol] + Phosphate [cytosol] | several | - | fhuB [ECNA114_0144] and ECNA114_0142 and fhuD [ECNA114_0143] | -
Choline transport via ABC system (periplasm) | ATP [cytosol] + Choline [periplasm] + H2O [cytosol] -> ADP [cytosol] + Choline [cytosol] + H+ [cytosol] + Phosphate [cytosol] | several | - | yehW [ECNA114_2217] and yehX [ECNA114_2218] and yehY [ECNA114_2219] and yehZ [ECNA114_2220] | -
Choline transport via proton symport (periplasm) | Choline [periplasm] + H+ [periplasm] -> Choline [cytosol] + H+ [cytosol] | several | - | betT [ECNA114_0305] | -
Beta-alanine transport in via proton symport (periplasm) | Beta-Alanine [periplasm] + H+ [periplasm] -> Beta-Alanine [cytosol] + H+ [cytosol] | several | - | cycA [ECNA114_4431] | -
Chitobiose transport via PEP:Pyr PTS (periplasm) | N,N'-diacetylchitobiose [periplasm] + Phosphoenolpyruvate [cytosol] -> Diacetylchitobiose-6-phosphate [cytosol] + Pyruvate [cytosol] | several | - | ptsI [ECNA114_2493] | -
L-carnitine transport via ABC system (periplasm) | ATP [cytosol] + L-Carnitine [periplasm] + H2O [cytosol] -> ADP [cytosol] + L-Carnitine [cytosol] + H+ [cytosol] + Phosphate [cytosol] | several | - | proV [ECNA114_2709] and proW [ECNA114_2710] and proX [ECNA114_2711] | -
L-carnitine outward transport (H+ antiport) | L-Carnitine [periplasm] + H+ [periplasm] <-> L-Carnitine [cytosol] + H+ [cytosol] | several | - | proP [ECNA114_4293] | -
Carnitine/butyrobetaine antiporter (periplasm) | L-Carnitine [periplasm] + Gamma-butyrobetaine [cytosol] -> L-Carnitine [cytosol] + Gamma-butyrobetaine [periplasm] | several | - | caiT [ECNA114_0027] | -
Cytosine transport in via proton symport (periplasm) | Cytosine [periplasm] + H+ [periplasm] -> Cytosine [cytosol] + H+ [cytosol] | several | - | codB [ECNA114_0323] | -
Crotonobetaine transport via ABC system (periplasm) | ATP [cytosol] + Crotonobetaine [periplasm] + H2O [cytosol] -> ADP [cytosol] + Crotonobetaine [cytosol] + H+ [cytosol] + Phosphate [cytosol] | several | - | proV [ECNA114_2709] and proW [ECNA114_2710] and proX [ECNA114_2711] | -
Cronobetaine outward transport (H+ antiport) | Crotonobetaine [periplasm] + H+ [periplasm] <-> Crotonobetaine [cytosol] + H+ [cytosol] | several | - | proP [ECNA114_4293] | -
Biotin transport via proton symport (periplasm) | Biotin [periplasm] + H+ [periplasm] -> Biotin [cytosol] + H+ [cytosol] | several | - | - | -
D-cysteine uptake via ABC system (periplasm) | ATP [cytosol] + D-Cysteine [periplasm] + H2O [cytosol] -> ADP [cytosol] + D-Cysteine [cytosol] + H+ [cytosol] + Phosphate [cytosol] | several | - | - | -
Deoxycytidine transport in via proton symport (periplasm) | Deoxycytidine [periplasm] + H+ [periplasm] -> Deoxycytidine [cytosol] + H+ [cytosol] | several | - | nupC [ECNA114_2474] or nupG [ECNA114_3016] | -
Butanesulfonate transport via ABC system (periplasm) | ATP [cytosol] + Butanesulfonate [periplasm] + H2O [cytosol] -> ADP [cytosol] + Butanesulfonate [cytosol] + H+ [cytosol] + Phosphate [cytosol] | several | - | (ECNA114_1022 and ssuB [ECNA114_1019] and ssuC [ECNA114_1020]) or (tauA [ECNA114_0342] and tauB [ECNA114_0343] and tauC [ECNA114_0344]) | -
2-dehydro-3-deoxy-D-gluconate transport via proton symport, reversible (periplasm) | 2-Dehydro-3-deoxy-D-gluconate [periplasm] + H+ [periplasm] <-> 2-Dehydro-3-deoxy-D-gluconate [cytosol] + H+ [cytosol] | several | - | kdgT [ECNA114_4009] | -
Deoxyguanosine transport in via proton symport (periplasm) | Deoxyguanosine [periplasm] + H+ [periplasm] -> Deoxyguanosine [cytosol] + H+ [cytosol] | several | - | nupG [ECNA114_3016] | -
Cytidine transport in via proton symport (periplasm) | Cytidine [periplasm] + H+ [periplasm] -> Cytidine [cytosol] + H+ [cytosol] | several | - | nupC [ECNA114_2474] or nupG [ECNA114_3016] | -
Cytidine transport in via proton symport (periplasm) | Cytidine [periplasm] + H+ [periplasm] <-> Cytidine [cytosol] + H+ [cytosol] | several | - | xapB [ECNA114_2482] | -
Butyrate transport via proton symport, reversible (periplasm) | Butyrate (n-C4:0) [periplasm] + H+ [periplasm] <-> Butyrate (n-C4:0) [cytosol] + H+ [cytosol] | several | - | atoE [ECNA114_2316] | -
D-lactate transport via proton symport (periplasm) | H+ [periplasm] + D-Lactate [periplasm] <-> H+ [cytosol] + D-Lactate [cytosol] | several | - | lldP [ECNA114_3050] | -
Dihydroxyacetone transport via facilitated diffusion (periplasm) | Dihydroxyacetone [periplasm] <-> Dihydroxyacetone [cytosol] | several | - | - | -
Deoxyadenosine transport in via proton symport (periplasm) | Deoxyadenosine [periplasm] + H+ [periplasm] -> Deoxyadenosine [cytosol] + H+ [cytosol] | several | - | nupG [ECNA114_3016] or nupC [ECNA114_2474] | -
D-alanine transport in via proton symport (periplasm) | D-Alanine [periplasm] + H+ [periplasm] -> D-Alanine [cytosol] + H+ [cytosol] | several | - | cycA [ECNA114_4431] | -
M-diaminopimelic acid ABC transport (periplasm) | Meso-2,6-Diaminoheptanedioate [periplasm] + ATP [cytosol] + H2O [cytosol] -> Meso-2,6-Diaminoheptanedioate [cytosol] + ADP [cytosol] + H+ [cytosol] + Phosphate [cytosol] | several | - | - | -
Deoxyinosine transport in via proton symport (periplasm) | Deoxyinosine [periplasm] + H+ [periplasm] -> Deoxyinosine [cytosol] + H+ [cytosol] | several | - | nupG [ECNA114_3016] | -
Dimethyl sulfoxide transport via diffusion (periplasm) | Dimethyl sulfoxide [periplasm] <-> Dimethyl sulfoxide [cytosol] | several | - | none (spontaneous) | -
Cobinamide transport via ABC system (uptake, periplasm) | ATP [cytosol] + Cobinamide [periplasm] + H2O [cytosol] -> ADP [cytosol] + Cobinamide [cytosol] + H+ [cytosol] + Phosphate [cytosol] | several | 3.6.3.33 | btuC [ECNA114_1759] and btuD [ECNA114_1757] and yadT [ECNA114_0149] | -
Cob(1)alamin transport via ABC system (periplasm) | ATP [cytosol] + Cob(I)alamin [periplasm] + H2O [cytosol] -> ADP [cytosol] + Cob(I)alamin [cytosol] + H+ [cytosol] + Phosphate [cytosol] | several | 3.6.3.33 | btuC [ECNA114_1759] and btuD [ECNA114_1757] and yadT [ECNA114_0149] | -
D-serine transport in via proton symport (periplasm) | H+ [periplasm] + D-Serine [periplasm] -> H+ [cytosol] + D-Serine [cytosol] | several | - | cycA [ECNA114_4431] | -
Deoxyuridine transport in via proton symport (periplasm) | Deoxyuridine [periplasm] + H+ [periplasm] -> Deoxyuridine [cytosol] + H+ [cytosol] | several | - | nupG [ECNA114_3016] or nupC [ECNA114_2474] | -
Ethanolamine transport in via proton symport | Ethanolamine [periplasm] + H+ [periplasm] -> Ethanolamine [cytosol] + H+ [cytosol] | several | - | - | -
Ethanesulfonate transport via ABC system (periplasm) | ATP [cytosol] + Ethanesulfonate [periplasm] + H2O [cytosol] -> ADP [cytosol] + Ethanesulfonate [cytosol] + H+ [cytosol] + Phosphate [cytosol] | several | - | ECNA114_1022 and ssuB [ECNA114_1019] and ssuC [ECNA114_1020] | -
Ethanol reversible transport via diffusion (periplasm) | Ethanol [periplasm] <-> Ethanol [cytosol] | several | - | none (spontaneous) | -
Fructose-6-phosphate transport via phosphate antiport (periplasm) | D-Fructose 6-phosphate [periplasm] + 2 Phosphate [cytosol] -> D-Fructose 6-phosphate [cytosol] + 2 Phosphate [periplasm] | several | - | uhpT [ECNA114_3820] | -
Formaldehyde transport via diffusion (periplasm) | Formaldehyde [periplasm] <-> Formaldehyde [cytosol] | several | - | none (spontaneous) | -
Enterochelin transport (secretion) | Enterochelin [cytosol] + H+ [periplasm] -> Enterochelin [periplasm] + H+ [cytosol] | several | - | entS [ECNA114_0534] | -
D-fructuronate transport via proton symport, reversible (periplasm) | D-Fructuronate [periplasm] + H+ [periplasm] <-> D-Fructuronate [cytosol] + H+ [cytosol] | several | - | gntP [ECNA114_4566] | -
Fructose transport via PEP:Pyr PTS (f6p generating) (periplasm) | D-Fructose [periplasm] + Phosphoenolpyruvate [cytosol] -> D-Fructose 6-phosphate [cytosol] + Pyruvate [cytosol] | several | - | ECNA114_1862 and ECNA114_1863 and ECNA114_1864 and ptsH [ECNA114_2492] and ptsI [ECNA114_2493] | -
D-fructose transport via PEP:Pyr PTS (periplasm) | D-Fructose [periplasm] + Phosphoenolpyruvate [cytosol] -> D-Fructose 1-phosphate [cytosol] + Pyruvate [cytosol] | several | - | ECNA114_2258 and ECNA114_2260 and ptsH [ECNA114_2492] and ptsI [ECNA114_2493] | -
Sn-glycerol-3-phosphoethanolamine transport via ABC system (periplasm) | ATP [cytosol] + Sn-Glycero-3-phospho-1-inositol [periplasm] + H2O [cytosol] -> ADP [cytosol] + Sn-Glycero-3-phospho-1-inositol [cytosol] + H+ [cytosol] + Phosphate [cytosol] | several | - | ugpA [ECNA114_3558] and ugpB [ECNA114_3559] and ugpC [ECNA114_3556] and ugpE [ECNA114_3557] | -
Sn-glycerol-3-phosphoserine transport via ABC system (periplasm) | ATP [cytosol] + Glycerophosphoserine [periplasm] + H2O [cytosol] -> ADP [cytosol] + Glycerophosphoserine [cytosol] + H+ [cytosol] + Phosphate [cytosol] | several | - | ugpA [ECNA114_3558] and ugpB [ECNA114_3559] and ugpC [ECNA114_3556] and ugpE [ECNA114_3557] | -
Glucose-6-phosphate transport via phosphate antiport (periplasm) | D-Glucose 6-phosphate [periplasm] + 2 Phosphate [cytosol] -> D-Glucose 6-phosphate [cytosol] + 2 Phosphate [periplasm] | several | - | uhpT [ECNA114_3820] | -
L-fucose transport via proton symport (periplasm) | L-Fucose [periplasm] + H+ [periplasm] <-> L-Fucose [cytosol] + H+ [cytosol] | several | - | fucP [ECNA114_2841] | -
D-gluconate transport via proton symport, reversible (periplasm) | D-Gluconate [periplasm] + H+ [periplasm] <-> D-Gluconate [cytosol] + H+ [cytosol] | several | - | gntP [ECNA114_4566] or gntU [ECNA114_3547] or gntT [ECNA114_3523] | -
L-galactonate transport via proton symport (periplasm) | L-Galactonate [periplasm] + H+ [periplasm] -> L-Galactonate [cytosol] + H+ [cytosol] | several | - | yjjL [ECNA114_4598] | -
D-galactonate transport via proton symport (periplasm) | D-Galactonate [periplasm] + H+ [periplasm] -> D-Galactonate [cytosol] + H+ [cytosol] | several | - | dgoT [ECNA114_3841] | -
Fumarate transport via proton symport (2 H) (periplasm) | Fumarate [periplasm] + 2 H+ [periplasm] -> Fumarate [cytosol] + 2 H+ [cytosol] | several | - | dctA [ECNA114_3676] | -
D-galactarte transport via proton symport, reversible (periplasm) | D-Galactarate [periplasm] + H+ [periplasm] <-> D-Galactarate [cytosol] + H+ [cytosol] | several | - | ECNA114_2825 or yhaU [ECNA114_3208] | -
D-glucarate transport via proton symport, reversible (periplasm) | D-Glucarate [periplasm] + H+ [periplasm] <-> D-Glucarate [cytosol] + H+ [cytosol] | several | - | yhaU [ECNA114_3208] or ECNA114_2825 | -